triclosan resistance

Source: MetaCyc pathway diagram

Identifier: PWY-7096

Processes:
1. a 2,3,4-saturated fatty acyl-[acp] + NAD+ => H+ + NADH + a trans-2-enoyl-[acyl-carrier protein]
   catalysed by: FabV
